An enzyme

Reaction:
  S-adenosyl-L-methionine + 2,7-dihydroxy-5-methyl-1-naphthoate = S-adenosyl-L-homocysteine + 2-hydroxy-7-methoxy-5-methyl-1-naphthoate

Reactions in KEGG:
  S-Adenosyl-L-methionine + 2,7-Dihydroxy-5-methyl-1-naphthoate <=> S-Adenosyl-L-homocysteine + 2-Hydroxy-7-methoxy-5-methyl-1-naphthoate (R10963)

Substrates:
  S-adenosyl-L-methionine; 2,7-dihydroxy-5-methyl-1-naphthoate

Products:
  S-adenosyl-L-homocysteine; 2-hydroxy-7-methoxy-5-methyl-1-naphthoate

Pathways:
  Biosynthesis of enediyne antibiotics (map01059)
  Metabolic pathways (map01100)
  Biosynthesis of secondary metabolites (map01110)

The enzyme described above: 2,7-dihydroxy-5-methyl-1-naphthoate 7-O-methyltransferase
EC 2.1.1.303
Class: Transferases > Transferring one-carbon groups > Methyltransferases
Systematic name: S-adenosyl-L-methionine:2,7-dihydroxy-5-methyl-1-naphthoate 7-O-methyltransferase
Also called: NcsB1; neocarzinostatin O-methyltransferase

Comment:
  The enzyme from the bacterium Streptomyces carzinostaticus is involved in the biosynthesis of 2-hydroxy-7-methoxy-5-methyl-1-naphthoate. This compound is part of the enediyne chromophore of the antitumor antibiotic neocarzinostatin. In vivo the enzyme catalyses the regiospecific methylation at the 7-hydroxy group of its native substrate 2,7-dihydroxy-5-methyl-1-naphthoate. In vitro it also recognizes other dihydroxynaphthoic acids and catalyses their regiospecific O-methylation.

Orthologs:
  2,7-dihydroxy-5-methyl-1-naphthoate 7-O-methyltransferase (ncsB1, K20421)

History:
  EC 2.1.1.303 created 2014

References:
  Luo Y et al. Regiospecific O-methylation of naphthoic acids catalyzed by NcsB1, an O-methyltransferase involved in the biosynthesis of the enediyne antitumor antibiotic neocarzinostatin. J Biol Chem 283:14694-702 (2008) PMID:18387946
  Cooke HA et al. Molecular basis of substrate promiscuity for the SAM-dependent O-methyltransferase NcsB1, involved in the biosynthesis of the enediyne antitumor antibiotic neocarzinostatin. Biochemistry 48:9590-8 (2009) PMID:19702337
